[3H]pirenzepine
Type: synthetic organic

Targets:
1. M1 receptor [CHRM1] (antagonist, selective; pKd 7.9; human; PMID 6546354, 18957051, 29515448, 32079174)
2. M1 receptor [Chrm1] (antagonist, non-selective; pKd 7.7-7.9; rat; PMID 2704371, 7350532)